MNXR123980: D-alanine:proton antiport

Reaction: PMF [side 1] + D-alanine [side 2] = PMF [side 2] + D-alanine [side 1]
Mass and charge balanced. Transport between compartments.
Compounds:
- PMF (MNXM01; mnx:PMF), H, charge 1, SMILES [H+]
- D-alanine (MNXM1105731; chebi:57416), C3H7NO2, charge 0, SMILES C[C@@H]([NH3+])C(=O)[O-]

The same reaction in each source database:
- MetaCyc TRANS-RXN-313 (D-alanine:proton antiport): D-alanine [inside] + H+ [outside] => D-alanine [outside] + H+ [inside]
- ModelSEED rxn41654 (D-alanine:proton antiport): H+ [outside] + D-Alanine [inside] = H+ [inside] + D-Alanine [outside]
